prostaglandin-I synthase
Rhea reaction RHEA:23580

Enzyme classification: EC 5.3.99.4, prostaglandin-I synthase
Equation: prostaglandin H2 = prostaglandin I2
Left side:
- prostaglandin H2 [prostaglandin H2(1−)]: CHEBI:57405; formula C20H31O5, charge -1; SMILES CCCCC[C@H](O)/C=C/[C@@H]1[C@@H](C/C=C\CCCC(=O)[O-])[C@@H]2C[C@H]1OO2
Right side:
- prostaglandin I2 [prostaglandin I2(1−)]: CHEBI:57403; formula C20H31O5, charge -1; SMILES CCCCC[C@H](O)/C=C/[C@@H]1[C@H]2C/C(=C/CCCC(=O)[O-])O[C@H]2C[C@H]1O
Reaction SMILES (left to right): CCCCC[C@H](O)/C=C/[C@@H]1[C@@H](C/C=C\CCCC(=O)[O-])[C@@H]2C[C@H]1OO2>>[H][C@]12C[C@@H](O)[C@H](/C=C/[C@@H](O)CCCCC)[C@@]1([H])C/C(=C/CCCC(=O)[O-])O2
Status: approved, chemically balanced.
Gene Ontology function: GO:0008116 prostaglandin-I synthase activity
Cross-references: MetaCyc PROSTAGLANDIN-I-SYNTHASE-RXN; Reactome R-HSA-76496.4; KEGG R02267

Enzymes curated in Swiss-Prot (5 proteins, 5 organisms):
- Bos taurus (Bovine): PTGIS, Prostacyclin synthase (Q29626; physiological direction left-to-right; experimental; PMID:8051072, PMID:8280118)
- Danio rerio (Zebrafish) (Brachydanio rerio): ptgis, Prostacyclin synthase (F1RE08; physiological direction left-to-right; experimental; PMID:18032380)
- Homo sapiens (Human): PTGIS, Prostacyclin synthase (Q16647; physiological direction left-to-right; experimental; PMID:15115769, PMID:18032380, PMID:25623425)
- Mus musculus (Mouse): Ptgis, Prostacyclin synthase (O35074; physiological direction left-to-right; by similarity)
- Rattus norvegicus (Rat): Ptgis, Prostacyclin synthase (Q62969; physiological direction left-to-right; by similarity)

Literature: PMID:25623425, PMID:372178, PMID:8777569, PMID:6338016, PMID:15115769, PMID:18032380, PMID:7023490
